Organism: Pseudomonas aeruginosa PAO1
Source: PAMDB

Proteins:
isocitrate dehydrogenase (idh, PA2624); Isocitrate dehydrogenase [NADP] (icd, PA2623); Phosphoenolpyruvate carboxylase (ppc, PA3687); D-lactate dehydrogenase_ (ldhA, PA0927); Acetate kinase (ackA, PA0836); Aconitate hydratase 1 (acnA, PA1562); alcohol dehydrogenase (adhA, PA5427); 2-methylcitrate synthase (prpC, PA0795); Pyruvate kinase II (pykA, PA4329); Aconitate hydratase 2 (acnB, PA1787); S-(hydroxymethyl)glutathione dehydrogenase (frmA, PA3629); Citrate synthase (gltA, PA1580); Pyruvate kinase I (pykF, PA1498); Fumarate hydratase class II (fumC, PA0854); fumarate hydratase fumarase (fumC1, PA4470); alcohol dehydrogenase (Zn-dependent) (PA2119); probable fumarase probable fumarate hydratase (PA4333); probable aconitate hydratase probable aconitase (PA0794); probable L-malate dehydrogenase; NADPH-dependent delta1-piperideine-2-carboxylate/delta1-pyrroline-2-carboxylate reductase (dpkA, PA1252); probable alcohol dehydrogenase (Zn-dependent) (PA4097); probable iron-containing alcohol dehydrogenase (PA1146); probable alcohol dehydrogenase (Zn-dependent) (PA2275); probable iron-containing alcohol dehydrogenase (PA1991); probable iron-containing alcohol dehydrogenase (PA5186); probable alcohol dehydrogenase (Zn-dependent) (PA2188); probable alcohol dehydrogenase (Zn-dependent) (PA2158)

Metabolites:
Hydrogen ion; Hydrogen (gas); ADP; ATP; Water; NADH; NADPH; NAD+; NADP+; phosphate; coenzyme A; Ethanol; Carbon dioxide; acetate; formate; acetyl-CoA; Acetaldehyde; pyruvate; (R)-lactate; Hydrogen carbonate; acetyl phosphate; (S)-malate; succinate; oxaloacetate; fumarate; phosphoenolpyruvate; cis-aconitate; alpha-Ketoglutarate; citrate; D-threo-isocitrate

Reactions of these enzymes among the pathway's metabolites:
1. oxaloacetate + phosphate <=> phosphoenolpyruvate + hydrogen carbonate; enzyme: Phosphoenolpyruvate carboxylase (ppc)

Pathway: mixed acid fermentation (FERMENTATION-PWY)